MNXR184743: reaction in the MetaNetX namespace

Reaction: CMP (MNXM1103302) + a ganglioside GD2 (d18:1(4E)) (MNXM736164) = CMP-N-acetyl-beta-neuraminate (MNXM1103953) + CPD-1100 (MNXM727116)
Not balanced or not checked.
Compounds:
- CMP (MNXM1103302; chebi:60377), C9H12N3O8P, charge -2, SMILES NC1=NC(=O)N([C@@H]2O[C@H](COP(=O)([O-])[O-])[C@@H](O)[C@H]2O)C=C1
- a ganglioside GD2 (d18:1(4E)) (MNXM736164; chebi:78542), C61H101N4O34*, charge -2, SMILES [*]C(=O)N[C@@H](CO[C@@H]1O[C@H](CO)[C@@H](O[C@@H]2O[C@H](CO)[C@H](O[C@@H]3O[C@H](CO)[C@H](O)[C@H](O)[C@H]3NC(C)=O)[C@H](O[C@]3(C(=O)[O-])C[C@H](O)[C@@H](NC(C)=O)[C@H]([C@H](O)[C@@H](CO)O[C@]4(C(=O)[O-])C[C@H](O)[C@@H](NC(C)=O)[C@H]([C@H](O)[C@H](O)CO)O4)O3)[C@H]2O)[C@H](O)[C@H]1O)[C@H](O)/C=C/CCCCCCCCCCCCC
- CMP-N-acetyl-beta-neuraminate (MNXM1103953; chebi:57812), C20H29N4O16P, charge -2, SMILES CC(=O)N[C@H]1[C@H]([C@H](O)[C@H](O)CO)O[C@](OP(=O)([O-])OC[C@H]2O[C@@H](N3C=CC(N)=NC3=O)[C@H](O)[C@@H]2O)(C(=O)[O-])C[C@@H]1O
- CPD-1100 (MNXM727116; seedM:cpd22875), C50H85N3O26*, charge -1, SMILES [*]C(=O)N[C@@H](CO[C@@H]1O[C@H](CO)[C@@H](O[C@@H]2O[C@H](CO)[C@H](O[C@@H]3O[C@H](CO)[C@H](O)[C@H](O)[C@H]3NC(C)=O)[C@H](O[C@]3(C(=O)[O-])C[C@H](O)[C@@H](NC(C)=O)[C@H]([C@H](O)[C@H](O)CO)O3)[C@H]2O)[C@H](O)[C@H]1O)[C@H](O)/C=C/CCCCCCCCCCCCC

The same reaction in each source database:
- ModelSEED rxn42672: CMP-N-acetylneuraminate + CPD-1100 = CMP + H+ + Ganglioside-GD2
